Causal activity model. Organism: Homo sapiens.

1. ubiquitin-protein transferase activity, enabled by UBE2K [direct assay: PMID 20061386]
   occurs in: cytoplasm [PMID 24882218]
   part of: positive regulation of type I interferon-mediated signaling pathway [PMID 24882218]
   directly positively regulates (+) step 2 (TRIM6 ubiquitin protein ligase activity) [direct assay: PMID 20061386]

2. ubiquitin protein ligase activity, enabled by TRIM6 [direct assay: PMID 28679761]
   input: ubiquitin [PMID 24882218]
   occurs in: cytoplasm [PMID 24882218]
   part of: protein K48-linked ubiquitination (part of positive regulation of type I interferon-mediated signaling pathway) [PMID 24882218]
   is causally upstream of, positive effect (+) step 3 (IKBKE protein serine/threonine kinase activity) [direct assay: PMID 28679761]

3. protein serine/threonine kinase activity, enabled by IKBKE [direct assay: PMID 10882136]
   input: STAT1 [PMID 24882218]
   occurs in: cytoplasm [PMID 20188669]
   part of: positive regulation of type I interferon-mediated signaling pathway [PMID 24882218]
   directly positively regulates (+) step 4 (STAT1 DNA-binding transcription factor activity) [direct assay: PMID 10882136]

4. DNA-binding transcription factor activity, enabled by STAT1 [direct assay: PMID 10973496]
   occurs in: nucleus [PMID 28753426]
   part of: type I interferon-mediated signaling pathway [PMID 23386060]

Gene products: IKBKE, STAT1, TRIM6, UBE2K

Model: TRIM6 activation of antiviral response via unanchored K48-linked polyubiquitin (Human)